PARD6G: innate immunity interactions
Curated in InnateDB. Organism: Homo sapiens.

- PARD6G interacts with CDC42 (physical association). two hybrid, PMID 11260256; pull down, PMID 11260256; affinity chromatography technology, PMID 14676191
- PARD6G interacts with PRKCI (physical association). two hybrid, PMID 11260256; affinity chromatography technology, PMID 14676191
- PARD6G interacts with RAC1 (physical association). two hybrid, PMID 11260256; pull down, PMID 11260256